Reaction: Fe(2+) + biliverdin IXalpha + carbon monoxide(1+) + 3 Acceptor + 3 H2O = 3 a reduced two electron carrier + 3 O2 + Heme
Not balanced or not checked.

The same reaction in each source database:
- ModelSEED: 3 O2 + Heme + 2 H+ + 3 Donor-H2 = 3 H2O + CO + Biliverdin + Fe+2 + 3 Acceptor

Names: heme oxygenase (decyclizing); HEME-OXYGENASE-DECYCLIZING-RXN.c; ORP33 proteins; haem oxidase; haem oxygenase; heme oxidase; heme oxygenase; heme,hydrogen-donor:oxygen oxidoreductase (alpha-methene-oxidizing, hydroxylating); HEME-OXYGENASE-DECYCLIZING-RXN.m
EC numbers: 1.14.99.3 (Transferred entry: 1.14.14.18)
Source identifiers: ModelSEED rxn19885, ModelSEED rxn19886
MetaNetX MNXR175507
